co_I_receptor
Organism: Homo sapiens
Source: CellChatDB, role

Members (10):
- APCDD1, BAMBI, ENPP1, HHIP, IL17RD, PTPRB, PTPRF, RNF43, TIE1, ZNRF3